Organism: Bos taurus
EC: 3.1.1.4, 3.1.1.5
Specific function: Has primarily calcium-dependent phospholipase and lysophospholipase activities, with a major role in membrane lipid remodeling and biosynthesis of lipid mediators of the inflammatory response (By similarity). Plays an important role in embryo implantation and parturition through its ability to trigger prostanoid production (By similarity). Preferentially hydrolyzes the ester bond of the fatty acyl group attached at sn-2 position of phospholipids (phospholipase A2 activity). Selectively hydrolyzes sn-2 arachidonoyl group from membrane phospholipids, providing the precursor for eicosanoid biosynthesis via the cyclooxygenase pathway. In an alternative pathway of eicosanoid biosynthesis, hydrolyzes sn-2 fatty acyl chain of eicosanoid lysophopholipids to release free bioactive eicosanoids. Hydrolyzes the ester bond of the fatty acyl group attached at sn-1 position of phospholipids (phospholipase A1 activity) only if an ether linkage rather than an ester linkage is present at the sn-2 position. This hydrolysis is not stereospecific. Has calcium-independent phospholipase A2 and lysophospholipase activities in the presence of phosphoinositides. Has O-acyltransferase activity. Catalyzes the transfer of fatty acyl chains from phospholipids to a primary hydroxyl group of glycerol (sn-1 or sn-3), potentially contributing to monoacylglycerol synthesis (By similarity).
Domains: C2 (PF00168), PLA2_B (PF01735)

Reactions:
Phosphatidylcholine + Water = 1-acylglycerophosphocholine + a carboxylate (experimental data)
2-lysophosphatidylcholine + Water = Glycerophosphocholine + a carboxylate (experimental data)
Phosphatidylcholine + Water = 1-Acyl-sn-glycero-3-phosphocholine + Fatty acid (experimental data; R01315)
Phosphatidylcholine + Water = 1-Acyl-sn-glycero-3-phosphocholine + Arachidonic acid (experimental data; R01317)
Phosphatidylethanolamine + Water = 1-Acyl-sn-glycero-3-phosphoethanolamine + Fatty acid (experimental data; R02053)
Phosphatidylcholine + Water = 1-Acyl-sn-glycero-3-phosphocholine + Linoleic acid (experimental data; R07064)
O-1-Alk-1-enyl-2-acyl-sn-glycero-3-phosphoethanolamine + Water = 1-(1-Alkenyl)-sn-glycero-3-phosphoethanolamine + Carboxylate (experimental data; R07379)
1-Radyl-2-acyl-sn-glycero-3-phosphocholine + Water = 1-Organyl-2-lyso-sn-glycero-3-phosphocholine + Carboxylate (experimental data; R07387)
Phosphatidylcholine + Water = 1-Acyl-sn-glycero-3-phosphocholine + alpha-Linolenic acid (experimental data; R07859)

Pathways:
alpha-Linolenic acid metabolism (map00592); arachidonate metabolism; Arachidonic acid metabolism (map00590); Choline metabolism in cancer (map05231); Ether lipid metabolism (map00565); Fc epsilon RI signaling pathway (map04664); Fc gamma R-mediated phagocytosis (map04666); Glutamatergic synapse (map04724); Glycerophospholipid metabolism (map00564); GnRH signaling pathway (map04912); Inflammatory mediator regulation of TRP channels (map04750); leukotriene B4 biosynthesis; Linoleic acid metabolism (map00591); Long-term depression (map04730); MAPK signaling pathway (map04010); Necroptosis (map04217); Ovarian steroidogenesis (map04913); Oxytocin signaling pathway (map04921); Phospholipase D signaling pathway (map04072); Platelet activation (map04611); prostaglandin biosynthesis; Ras signaling pathway (map04014); Serotonergic synapse (map04726); Vascular smooth muscle contraction (map04270); VEGF signaling pathway (map04370)

Associated metabolites:
1-O-Hexadecyl-sn-glycero-3-phosphocholine

Gene Ontology:
Biological process: glycerol metabolic process; arachidonic acid metabolic process; phosphatidylcholine catabolic process; leukotriene biosynthetic process; prostaglandin biosynthetic process; phosphatidylcholine acyl-chain remodeling; glycerophospholipid catabolic process; monoacylglycerol biosynthetic process; phosphatidylglycerol catabolic process; positive regulation of platelet activation
Cellular component: cytosol; cytoplasm; endoplasmic reticulum; nucleus; Golgi membrane; Golgi apparatus; nuclear envelope
Molecular function: calcium ion binding; lysophospholipase activity; phospholipase A2 activity; calcium-dependent phospholipase A2 activity; calcium-dependent phospholipid binding; calcium-independent phospholipase A2 activity; O-acyltransferase activity; phosphatidylinositol-3-phosphate binding; phosphatidylinositol-5-phosphate binding; ceramide 1-phosphate binding; phosphatidylinositol-4-phosphate binding; phospholipase A2 activity (consuming 1,2-dipalmitoylphosphatidylcholine); phospholipase A2 activity consuming 1,2-dioleoylphosphatidylethanolamine); phosphatidyl phospholipase B activity

References:
PMID 16510840

Protein: Cytosolic phospholipase A2 (gene PLA2G4A, UniProt A4IFJ5, HMDBP12174); also called cPLA2, Phospholipase A2 group IVA